artemisic acid
Homo sapiens, Comparative Toxicogenomics Database, MeSH C047721

Artemisic acid results in decreased expression of mRNA:
- CEBPA, DCT, HMGCR, KIT, KITLG, MIF, MITF, TYR, TYRP1 (PMID 23063590)

Artemisic acid results in decreased expression of protein:
- HMGCR (PMID 23063590)

Interactions in context:
- [artemisic acid results in decreased expression of CEBPA mRNA] which results in decreased expression of HMGCR mRNA (PMID 23063590)
- [[artemisic acid results in decreased expression of CEBPA mRNA] which results in decreased expression of HMGCR mRNA] which results in decreased chemical synthesis of Cholesterol (PMID 23063590)
- [artemisic acid results in decreased expression of HMGCR protein] which results in decreased chemical synthesis of Cholesterol (PMID 23063590)
